Rutin
Oryctolagus cuniculus, Comparative Toxicogenomics Database, MeSH D012431

Effects on cell and tissue processes:
- betadex affects the reaction [Rutin inhibits the reaction [tert-Butylhydroperoxide results in increased lipid catabolic process]], in Erythrocytes (PMID 16620793)
- Cholesterol affects the reaction [Rutin inhibits the reaction [tert-Butylhydroperoxide results in increased lipid catabolic process]], in Erythrocytes (PMID 16620793)
- methyl-beta-cyclodextrin affects the reaction [Rutin inhibits the reaction [tert-Butylhydroperoxide results in increased lipid catabolic process]], in Erythrocytes (PMID 16620793)
- Rutin inhibits the reaction [tert-Butylhydroperoxide results in increased lipid catabolic process], in Erythrocytes (PMID 16620793)
- betadex affects the reaction [Rutin inhibits the reaction [tert-Butylhydroperoxide results in increased reactive oxygen species biosynthetic process]], in Erythrocytes (PMID 16620793)
- Cholesterol affects the reaction [Rutin inhibits the reaction [tert-Butylhydroperoxide results in increased reactive oxygen species biosynthetic process]], in Erythrocytes (PMID 16620793)
- methyl-beta-cyclodextrin affects the reaction [Rutin inhibits the reaction [tert-Butylhydroperoxide results in increased reactive oxygen species biosynthetic process]], in Erythrocytes (PMID 16620793)
- Rutin inhibits the reaction [tert-Butylhydroperoxide results in increased reactive oxygen species biosynthetic process], in Erythrocytes (PMID 16620793)
